Poolman2009_GS_Metabolism_Arabidopsis (BioModels MODEL3618435756) (part 4 of 5)

Publication: PMID 19755544

This is the full scale model of the Arabidopsis metabolic network described in the article:
A Genome-scale Metabolic Model of Arabidopsis thaliana and Some of its Properties.
Poolman MG, Miguet L, Sweetlove LJ and Fell DA. Plant Physiol. 2009 Sep 15. [Epub ahead of print] PMID: 19755544 , doi: 10.1104/pp.109.141267
Abstract:
We describe the construction and analysis of a genome-scale metabolic model of Arabidopsis thaliana primarily derived from the annotations in the Aracyc database. We used techniques based on Linear Programming to demonstrate that: 1) the model is capable of producing biomass components (amino-acids, nucleotides, lipid, starch and cellulose) in the proportion observed experimentally in a heterotrophic suspension culture ; 2) That, approximately, only 15 % of the available reactions are needed for this purpose and that the size of this network is comparable to estimates of minimal network size for other organisms ; 3) That reactions may be grouped according to the changes in flux resulting from a hypothetical stimulus (in this case demand for ATP), and that this allows the identification of potential metabolic modules ; 4) That total ATP demand for growth and maintenance can be inferred, and that this is consistent with previous estimates in prokaryotes and yeast.

584. PRPPSYN-RXN: ATP + RIBOSE-5P => AMP + PRPP
585. PRTRANS-RXN: PPI + N-(5-PHOSPHORIBOSYL)-ANTHRANILATE <=> ANTHRANILATE + PRPP
586. PSERTRANSAM-RXN: 3-P-SERINE + 2-KETOGLUTARATE <=> 3-P-HYDROXYPYRUVATE + GLT
587. PSEUDOURIDYLATE-SYNTHASE-RXN: URACIL + RIBOSE-5P => PSEUDOURIDINE-5-P
588. PYRAMKIN-RXN: ATP + PYRIDOXAMINE => PYRIDOXAMINE-5P + ADP
589. PYRIDOXKIN-RXN: ATP + PYRIDOXAL => PYRIDOXAL_PHOSPHATE + ADP
590. PYRIMSYN3-RXN: AMINO-HYDROXYMETHYL-METHYL-PYR-P + ATP => ADP + AMINO-HYDROXYMETHYL-METHYLPYRIMIDINE-PP
591. PYRNUTRANSHYDROGEN-RXN: NADPH + NAD => NADP + NADH
592. PYRROLINECARBREDUCT-RXN-(NAD): PRO + NAD <=> NADH + l-delta(1)-pyrroline_5-carboxylate
593. PYRROLINECARBREDUCT-RXN-(NADP): PRO + NADP <=> NADPH + l-delta(1)-pyrroline_5-carboxylate
594. PYRUVATE,ORTHOPHOSPHATE-DIKINASE-RXN: PYRUVATE + ATP + Pi => PPI + AMP + PHOSPHO-ENOL-PYRUVATE
595. Palm_tx: x_Palm <=> PALMITATE
596. Pi_tx: x_Pi => Pi
597. PyrDH: NAD_mit + PYRUVATE + CoA => NADH_mit + CARBON-DIOXIDE + AcCoA
598. QUERCETIN-3-O-METHYLTRANSFERASE-RXN: 35734-PENTAHYDROXYFLAVONE + S-ADENOSYLMETHIONINE <=> 3457-TETRAHYDROXY-3-METHOXYFLAVONE + ADENOSYL-HOMO-CYS
599. QUINOLINATE-SYNTHA-RXN: DIHYDROXY-ACETONE-PHOSPHATE + IMINOASPARTATE => QUINOLINATE + Pi
600. QUINOLINATE-SYNTHE-MULTI-RXN: L-ASPARTATE + DIHYDROXY-ACETONE-PHOSPHATE + OXYGEN-MOLECULE => QUINOLINATE + Pi + HYDROGEN-PEROXIDE
601. QUINOPRIBOTRANS-RXN: PPI + NICOTINATE_NUCLEOTIDE + CARBON-DIOXIDE => QUINOLINATE + PRPP
602. R145-RXN: CPD-1063 <=> CPD-84
603. R147-RXN: OXYGEN-MOLECULE + CPD-85 => FORMATE + CPD-479
604. R222-RXN: CPD-371 + NAD => NADH + CPD-195
605. R223-RXN: CPD-195 + ATP + CO-A => PPI + OCTANOYL-COA + AMP
606. R309-RXN: ACRYLONITRILE <=> ACRYLATE + AMMONIA
607. R310-RXN: ACRYLONITRILE <=> ACRYLAMIDE
608. R311-RXN: ACRYLAMIDE <=> ACRYLATE + AMMONIA
609. R312-RXN: EPYRIDALDOX <=> 3-CYANOPYRIDINE
610. R313-RXN: 3-CYANOPYRIDINE <=> NIACINAMIDE
611. R524-RXN: HCO3 + CPD-69 => CARBAMATE + CARBON-DIOXIDE
612. R82-RXN: CPD-84 <=> 2-HYDROXY-3-KETO-5-METHYLTHIO-1-PHOSPHOP
613. R83-RXN: 2-HYDROXY-3-KETO-5-METHYLTHIO-1-PHOSPHOP => CPD-85 + Pi
614. R9-RXN: CPD-650 <=> CROTONYL-COA
615. RIB5PISOM-RXN: RIBOSE-5P <=> RIBULOSE-5P
616. RIBOFLAVIN-SYN-RXN: 2 DIMETHYL-D-RIBITYL-LUMAZINE => AMINO-RIBOSYLAMINO-1H-3H-PYR-DIONE + RIBOFLAVIN
617. RIBOFLAVINKIN-RXN: RIBOFLAVIN + ATP => FMN + ADP
618. RIBOFLAVINSYNDEAM-RXN: DIAMINO-OH-PHOSPHORIBOSYLAMINO-PYR => CPD-602 + AMMONIA
619. RIBOFLAVINSYNREDUC-RXN: NADP + CPD-1086 => NADPH + CPD-602
620. RIBOKIN-RXN: RIBOSE + ATP => ADP + RIBOSE-5P
621. RIBOPHOSPHAT-RXN: CPD-1086 => AMINO-RIBOSYLAMINO-1H-3H-PYR-DIONE + Pi
622. RIBULOSE-BISPHOSPHATE-CARBOXYLASE-RXN: CARBON-DIOXIDE + d-ribulose-1,5-p_{2} => 2 G3P
623. RIBULP3EPIM-RXN: RIBULOSE-5P <=> XYLULOSE-5-PHOSPHATE
624. RXN-10: L-ASPARTATE + ATP + O-UREIDOHOMOSERINE => CANAVANINOSUCCINATE + PPI + AMP
625. RXN-1061: NADPH + OXYGEN-MOLECULE + PALMITATE => NADP + 16-HYDROXYPALMITATE
626. RXN-1062: NADPH + OXYGEN-MOLECULE + 16-HYDROXYPALMITATE => 9--OR-1016-DIHYDROXYPALMITATE + NADP
627. RXN-1063: 2 NADPH + OXYGEN-MOLECULE + OLEATE-CPD => 18-HYDROXYOLEATE + 2 NADP
628. RXN-1064: NADPH + 18-HYDROXYOLEATE + OXYGEN-MOLECULE => NADP + 910-EPOXY-18-HYDROXYSTEARATE
629. RXN-1065: 910-EPOXY-18-HYDROXYSTEARATE <=> 91018-TRIHYDROXYSTEARATE
630. RXN-1101: NADPH + COUMARYL-COA => CO-A + NADP + COUMARALDEHYDE
631. RXN-1102: NADPH + COUMARALDEHYDE => NADP + COUMARYL-ALCOHOL
632. RXN-1103: NADPH + OXYGEN-MOLECULE + COUMARATE => NADP + CAFFEATE
633. RXN-1104: CAFFEATE + S-ADENOSYLMETHIONINE => FERULIC-ACID + ADENOSYL-HOMO-CYS
634. RXN-1105: ATP + CO-A + FERULIC-ACID => PPI + FERULOYL-COA + AMP
635. RXN-1106: NADPH + FERULOYL-COA => CO-A + NADP + CONIFERYL-ALDEHYDE
636. RXN-111: EPOXYSQUALENE <=> CPD-90
637. RXN-1121: NADPH + OXYGEN-MOLECULE + FERULIC-ACID <=> 5-HYDROXY-FERULIC-ACID + NADP
638. RXN-1125: NADPH + SINAPALDEHYDE => NADP + SINAPYL-ALCOHOL
639. RXN-1126: CAFFEATE + ATP + CO-A => CAFFEOYL-COA + PPI + AMP
640. RXN-113: CPD1F-140 + 2-KETOGLUTARATE + OXYGEN-MOLECULE => SUC + CARBON-DIOXIDE + CPD-236
641. RXN-114: 2-KETOGLUTARATE + OXYGEN-MOLECULE + CPD-236 => SUC + CARBON-DIOXIDE + CPD-251
642. RXN-1142: NADPH + OXYGEN-MOLECULE + CONIFERYL-ALDEHYDE => NADP + 5-HYDROXY-CONIFERALDEHYDE
643. RXN-1143: S-ADENOSYLMETHIONINE + 5-HYDROXY-CONIFERALDEHYDE => SINAPALDEHYDE + ADENOSYL-HOMO-CYS
644. RXN-115: CPD1F-139 + 2-KETOGLUTARATE + OXYGEN-MOLECULE => CPD-204 + SUC + CARBON-DIOXIDE
645. RXN-1161: NITRITE + 6 Reduced-ferredoxins <=> 6 Oxidized-ferredoxins + AMMONIA
646. RXN-118: CPD-204 + 2-KETOGLUTARATE + OXYGEN-MOLECULE => SUC + CARBON-DIOXIDE + CPD-229
647. RXN-1223: UDP-GLUCOSE + SO3 => UDP-SULFOQUINOVOSE
648. RXN-1241-(NAD): CONIFERYL-ALDEHYDE + NAD <=> FERULIC-ACID + NADH
649. RXN-1241-(NADP): NADP + CONIFERYL-ALDEHYDE <=> NADPH + FERULIC-ACID
650. RXN-1321: LINOLENIC_ACID + OXYGEN-MOLECULE => CPD-725
651. RXN-1345: CPD-725 => CIS-3-HEXENAL + 12-OXO-CIS-9-DODECENOATE
652. RXN-1346: CIS-3-HEXENAL => TRANS-2-HEXENAL
653. RXN-1347: CIS-3-HEXENAL <=> CIS-3-HEXENOL
654. RXN-1348: TRANS-2-HEXENAL => TRANS-2-HEXENOL
655. RXN-1349: 12-OXO-CIS-9-DODECENOATE <=> 12-OXO-TRANS-10-DODECENOATE
656. RXN-1401: OXYGEN-MOLECULE + TRYPTAMINE => INDOLE_ACETALDEHYDE + HYDROGEN-PEROXIDE + AMMONIA
657. RXN-1402: NADPH + TRP + OXYGEN-MOLECULE => INDOLE-3-ACETALDOXIME + CARBON-DIOXIDE + NADP
658. RXN-1403: INDOLE-3-ACETALDOXIME <=> INDOLEYL-CPD
659. RXN-1404: INDOLEYL-CPD => AMMONIA + INDOLE_ACETATE_AUXIN
660. RXN-1405: NADPH + OXYGEN-MOLECULE + TRYPTAMINE => NADP + N-HYDROXYL-TRYPTAMINE
661. RXN-1406: N-HYDROXYL-TRYPTAMINE <=> INDOLE-3-ACETALDOXIME
662. RXN-1407: INDOLE-3-GLYCEROL-P => GLYCEROL-3P + INDOLE
663. RXN-1408: INDOLE + ACET => INDOLE_ACETATE_AUXIN
664. RXN-1442: UDP-GLUCOSE + CPD-1861 => UDP + CPD-1862
665. RXN-1443: PAPS + CPD-1862 => PAP + CPD-1863
666. RXN-1444: CPD-1863 => CPD-1881 + GLC
667. RXN-1461: SUCROSE => ALPHA-GLUCOSE + FRU
668. RXN-1481: NADPH + LEUCOPELARGONIDIN-CMPD => CPD-1962 + NADP
669. RXN-1484: NADPH + CPD-590 => CPD-1961 + NADP
670. RXN-1485: CPD-1961 + CPD-1962 => CPD-1981
671. RXN-1685: ALPHA-GLUCOSE + ATP => ALPHA-GLC-6-P + ADP
672. RXN-171: CPD1F-134 + 2-KETOGLUTARATE + OXYGEN-MOLECULE => CARBON-DIOXIDE + CPD-482 + SUC
673. RXN-172: 2-KETOGLUTARATE + CPD-482 + OXYGEN-MOLECULE => SUC + CARBON-DIOXIDE + CPD-498
674. RXN-1725: CPD-2183 <=> CPD-2184
675. RXN-1726: CPD-2184 <=> CPD-2185
676. RXN-1727: CPD-2185 => CPD-2186
677. RXN-1728: CPD-2187 <=> CPD-2188
678. RXN-1827: WATER + 2 1-4-alpha-D-Glucan <=> ALPHA-MALTOSE
679. RXN-1882: GDP-MANNOSE <=> GDP-L-GALACTOSE
680. RXN-1884: NAD + L-GALACTOSE => CPD-330 + NADH
681. RXN-1981: ISOCHORISMATE <=> CPD-110 + PYRUVATE
682. RXN-2001: CO-A + CPD-674 => CINNAMOYL-COA
683. RXN-2002: CINNAMOYL-COA <=> HYDROXYCINNAMOYL-COA
684. RXN-2003: NADP + HYDROXYCINNAMOYL-COA <=> NADPH + OXOCINNAMOYL-COA
685. RXN-2005: BENZOYLCOA => CO-A + BENZOATE
686. RXN-2006: CO-A + OXOCINNAMOYL-COA <=> BENZOYLCOA + ACETYL-COA
687. RXN-2007: NADPH + OXYGEN-MOLECULE + BENZOATE => CPD-110 + NADP
688. RXN-2008: BENZOYLCOA <=> SALICYLOYL-COA
689. RXN-2009: SALICYLOYL-COA => CO-A + CPD-110
690. RXN-2121: 18-HYDROXYOLEATE + NADP => NADPH + 18-OXOOLEATE
691. RXN-2122: 18-OXOOLEATE + NADP => NADPH + OCTADEC-9-ENE-118-DIOIC-ACID
692. RXN-2141: ALPHA-MALTOSE <=> 2 ALPHA-GLUCOSE
693. RXN-2162: CPD-1863 <=> 4-HYDROXY-3-INDOLYLMETHYL-GLUCOSINOLATE
694. RXN-2202: ACETYL-COA + CPD-479 => CO-A + 2-2-METHYLTHIOETHYLMALIC-ACID
695. RXN-2203: 2-2-METHYLTHIOETHYLMALIC-ACID <=> 3-2-METHYLTHIOETHYLMALIC-ACID
696. RXN-2204: 3-2-METHYLTHIOETHYLMALIC-ACID => 2-OXO-5-METHYLTHIOPENTANOIC-ACID + CARBON-DIOXIDE
697. RXN-2206: NADPH + HOMOMETHIONINE + OXYGEN-MOLECULE => 3-METHYLTHIOPROPANALDOXIME + CARBON-DIOXIDE + NADP
698. RXN-2208: 3-METHYLTHIOPROPYLHYDROXAMIC-ACID + UDP-GLUCOSE => UDP + 3-METHYLTHIOPROPYL-DESULFO-GLUCOSINOLATE
699. RXN-2209: 3-METHYLTHIOPROPYL-DESULFO-GLUCOSINOLATE + PAPS => PAP + 3-METHYLTHIOPROPYL-GLUCOSINOLATE
700. RXN-2221: 3-METHYLTHIOPROPYL-GLUCOSINOLATE <=> 3-METHYLSULFINYLPROPYL-GLUCOSINOLATE
701. RXN-2224: 3-HYDROXYPROPYL-GLUCOSINOLATE + BENZOYLCOA => CO-A + 3-BENZOYLOXYPROPYL-GLUCOSINOLATE
702. RXN-2541: HOMOGENTISATE + PHYTYL-PYROPHOSPHATE => MPBQ + PPI + CARBON-DIOXIDE
703. RXN-2542: MPBQ + S-ADENOSYLMETHIONINE => ADENOSYL-HOMO-CYS + DMPBQ
704. RXN-2543: DMPBQ <=> GAMA-TOCOPHEROL
705. RXN-2561: MPBQ => DELTA-TOCOPHEROL
706. RXN-2562: DELTA-TOCOPHEROL + S-ADENOSYLMETHIONINE => BETA-TOCOPHEROL + ADENOSYL-HOMO-CYS
707. RXN-2581: NADPH + OXYGEN-MOLECULE + CPD-412 => CAFFEOYLSHIKIMATE + NADP
708. RXN-2583: NADPH + OXYGEN-MOLECULE + 4-COUMAROYLQUINATE => CAFFEOYLQUINATE + NADP
709. RXN-2601: QUINATE + COUMARYL-COA => CO-A + 4-COUMAROYLQUINATE
710. RXN-2602: NADPH + CONIFERYL-ALDEHYDE => NADP + CONIFERYL-ALCOHOL
711. RXN-2621: CO-A + CAFFEOYLSHIKIMATE => CAFFEOYL-COA + SHIKIMATE
712. RXN-2622: CO-A + CAFFEOYLQUINATE => QUINATE + CAFFEOYL-COA
713. RXN-2761: SOLANYL-PYROPHOSPHATE + HOMOGENTISATE => 2-METHYL-6-SOLANYL-14-BENZOQUINONE + PPI + CARBON-DIOXIDE
714. RXN-2762: 2-METHYL-6-SOLANYL-14-BENZOQUINONE + S-ADENOSYLMETHIONINE => ADENOSYL-HOMO-CYS + PLASTOQUINONE-9
715. RXN-292: 2-KETOGLUTARATE + CPD-6224 + OXYGEN-MOLECULE => SUC + CPD-632 + CARBON-DIOXIDE
716. RXN-2944: L-ALPHA-ALANINE + INDOLE_ACETATE_AUXIN => INDOLE-3-ACETYL-ALA
717. RXN-2945: LEU + INDOLE_ACETATE_AUXIN => INDOLE-3-ACETYL-LEU
718. RXN-2946: L-ASPARTATE + INDOLE_ACETATE_AUXIN => INDOLE-3-ACETYL-ASP
719. RXN-2947: GLT + INDOLE_ACETATE_AUXIN => INDOLE-3-ACETYL-GLU
720. RXN-2948: INDOLE_ACETATE_AUXIN + GLN => INDOLE-3-ACETYL-GLN
721. RXN-2961: S-HYDROXYMETHYLGLUTATHIONE => GLUTATHIONE + FORMALDEHYDE
722. RXN-2962-(NAD): S-HYDROXYMETHYLGLUTATHIONE + NAD <=> NADH + CPD-548
723. RXN-2962-(NADP): S-HYDROXYMETHYLGLUTATHIONE + NADP <=> NADPH + CPD-548
724. RXN-2981: INDOLE-3-ACETYL-ALA => L-ALPHA-ALANINE + INDOLE_ACETATE_AUXIN
725. RXN-2982: INDOLE-3-ACETYL-LEU => LEU + INDOLE_ACETATE_AUXIN
726. RXN-3: CPD-501 + UTP => UDP-D-GALACTURONATE + PPI
727. RXN-314: NADP + CPD1F-133 => NADPH + CPD1F-131 + OXYGEN-MOLECULE
728. RXN-3142: 3 MALONYL-COA + COUMARYL-COA + NADPH => CPD-3041 + 3 CARBON-DIOXIDE + 4 CO-A + NADP
729. RXN-3221: CPD-3041 <=> CPD-3061
730. RXN-325: CPD1F-131 + NADP => NADPH + OXYGEN-MOLECULE + CPD1F-130
731. RXN-3422: 5-HYDROXY-FERULIC-ACID + S-ADENOSYLMETHIONINE <=> SINAPATE + ADENOSYL-HOMO-CYS
732. RXN-3521: 2 ASCORBATE + HYDROGEN-PEROXIDE => 2 CPD-318
733. RXN-3522: NADPH + 2 CPD-318 => NADP + 2 ASCORBATE
734. RXN-3523: 2 CPD-318 => L-DEHYDRO-ASCORBATE + ASCORBATE
735. RXN-3541: OXYGEN-MOLECULE + ASCORBATE => CPD-318
736. RXN-4021: S-ADENOSYLMETHIONINE + CYCLOARTENOL => CPD-696 + ADENOSYL-HOMO-CYS
737. RXN-4144: 2 NADPH + ALPHA-METHYL-5-ALPHA-ERGOSTA => 2 NADP + CPD-4081
738. RXN-4161: CPD-4081 => CPD-4101
739. RXN-4209: CPD-4125 <=> CPD-4126
740. RXN-4210: 2 NADPH + CPD-4126 => CPD-4127 + 2 NADP
741. RXN-4221: CPD-4127 <=> CPD-4142
742. RXN-4222: CPD-706 => CPD-4141
743. RXN-4224: CPD-4142 <=> CPD-4143
744. RXN-4225: NADPH + OXYGEN-MOLECULE + CPD-707 => NADP + CPD-3943
745. RXN-4226: CPD-3943 <=> CPD-3945
746. RXN-4228: CPD-3946 => CPD-712
747. RXN-4229: NADPH + CPD-3945 <=> CPD-3946 + NADP
748. RXN-4230: NADPH + CPD-709 + OXYGEN-MOLECULE => NADP + CPD-3946
749. RXN-4231: NADPH + OXYGEN-MOLECULE + CPD-698 => CPD-3945 + NADP
750. RXN-4241: OXYGEN-MOLECULE + CPD-720 => CPD-719
751. RXN-4242: NADP + CPD-707 => NADPH + CPD-8135
752. RXN-4243: CPD-4143 + NADP => NADPH + CPD-4162
753. RXN-4262: NAD + CPD-707 => NADH + CPD-3941
754. RXN-4263: CPD-3941 <=> CPD-698
755. RXN-4264-(NAD): NAD + CPD-707 <=> NADH + CPD-698
756. RXN-4264-(NADP): NADP + CPD-707 <=> NADPH + CPD-698
757. RXN-4303: CPD-4211 + ATP => PPI + CPD-4201
758. RXN-4304: NADPH + CPD-4201 => NADP + CPD-4202
759. RXN-4305: CPD-4211 + ADP => PPI + CPD-4203
760. RXN-4306: NADPH + CPD-4203 => CPD-4204 + NADP
761. RXN-4307: CPD-4211 + AMP => PPI + CPD-4205
762. RXN-4308: NADPH + CPD-4205 => CPD-4206 + NADP
763. RXN-4309: CPD-4201 => Pi + CPD-4203
764. RXN-4310: CPD-4202 => CPD-4204 + Pi
765. RXN-4311: CPD-4203 => CPD-4205 + Pi
766. RXN-4312: CPD-4204 => CPD-4206 + Pi
767. RXN-4313: CPD-4205 <=> CPD-4207 + Pi
768. RXN-4314: CPD-4206 <=> Pi + CPD-4208
769. RXN-4315: CPD-4207 => RIBOSE + CPD-4209
770. RXN-4316: CPD-4207 <=> CPD-4208
771. RXN-4317: CPD-4209 <=> CPD-4210
772. RXN-4318: CPD-4208 => CPD-4210 + RIBOSE
773. RXN-4541: CPD-4442 => RIBOSE + CPD-4441
774. RXN-4542: CPD-4443 => Pi + CPD-4442
775. RXN-4602: PHE + NADPH + OXYGEN-MOLECULE => PHENYLACETALDOXIME + CARBON-DIOXIDE + NADP
776. RXN-4605: UDP-GLUCOSE + PHENYLACETOTHIOHYDROXIMATE => UDP + BENZYL-DESULFOGLUCOSINOLATE
777. RXN-4606: BENZYL-DESULFOGLUCOSINOLATE + PAPS => PAP + BENZYL-GLUCOSINOLATE
778. RXN-4621: FAD + CPD-4209 <=> FADH2 + ADENINE + PRENAL
779. RXN-4641: CPD-4207 + FAD <=> FADH2 + PRENAL + ADENOSINE
780. RXN-4661: CPD-4210 + FAD <=> FADH2 + CPD-4483 + ADENINE
781. RXN-4662: CPD-4441 + FAD => FADH2 + CPD-4482 + ADENINE
782. RXN-4681: CPD-4208 + FAD <=> FADH2 + CPD-4483 + ADENOSINE
783. RXN-4721: UDP-GLUCOSE + CPD-4210 => UDP + CPD-4612
784. RXN-4722: UDP-GLUCOSE + CPD-4210 => UDP + CPD-4613
785. RXN-4723: UDP-GLUCOSE + CPD-4210 => UDP + CPD-4614
786. RXN-4724: UDP-GLUCOSE + CPD-332 => CPD-4615 + UDP
787. RXN-4725: UDP-GLUCOSE + CPD-332 => UDP + CPD-4616
788. RXN-4726: UDP-GLUCOSE + CPD-332 => UDP + CPD-4617
789. RXN-4727: UDP-GLUCOSE + CPD-4209 => CPD-4602 + UDP
790. RXN-4728: UDP-GLUCOSE + CPD-4209 => UDP + CPD-4603
791. RXN-4729: UDP-GLUCOSE + CPD-4604 => UDP + CPD-4607
792. RXN-4730: UDP-GLUCOSE + CPD-4604 => UDP + CPD-4608
793. RXN-4731: UDP-GLUCOSE + CPD-4609 => UDP + CPD-4610
794. RXN-4732: UDP-GLUCOSE + CPD-4609 => UDP + CPD-4611
795. RXN-4733: UDP-GLUCOSE + CPD-4441 => UDP + CPD-4618
796. RXN-4734: UDP-GLUCOSE + CPD-4441 => UDP + CPD-4619
797. RXN-4735: UDP-GLUCOSE + CPD-4441 => UDP + CPD-4620
798. RXN-4736: UDP-GLUCOSE + CPD-4614 => UDP + CPD-4622
799. RXN-4737: UDP-GLUCOSE + CPD-4616 => UDP + CPD-4621
800. RXN-5061: Oxidized-ferredoxins + 5-METHYL-THF => METHYLENE-THF + Reduced-ferredoxins
801. RXN-5101: GERANYL-PP => PPI + CPD-4887
802. RXN-5102: CPD-4887 => CPD-4261
803. RXN-5103: GERANYL-PP => PPI + CPD-4893
804. RXN-5106: GERANYL-PP => PPI + CPD-4892
805. RXN-5107: GERANYL-PP => PPI + CPD-4891
806. RXN-5108: GERANYL-PP => PPI + CPD-4890
807. RXN-5109: GERANYL-PP => PPI + CPD-4889
808. RXN-5110: GERANYL-PP => PPI + CPD-4888
809. RXN-5123: GERANYL-PP => PPI + CPD-4903
810. RXN-5242: NADPH + OXYGEN-MOLECULE + ENT-KAUR-16-EN-19-OL => NADP + ENT-KAUR-16-EN-19-AL
811. RXN-525: NADPH + OXYGEN-MOLECULE + DIHYDROKAEMPFEROL-CMPD <=> NADP + CPD-474
812. RXN-527: CPD-474 + 2-KETOGLUTARATE + OXYGEN-MOLECULE => SUC + CARBON-DIOXIDE + CPD-520
813. RXN-5282: NADPH + MG-PROTOPORPHYRIN-MONOMETHYL-ESTER + OXYGEN-MOLECULE => NADP + 13-HYDROXY-MAGNESIUM-PROTOPORP
814. RXN-5283: NADPH + OXYGEN-MOLECULE + 13-HYDROXY-MAGNESIUM-PROTOPORP => NADP + 131-OXO-MAGNESIUM-PROTOPORPHYRIN-IX-13-M
815. RXN-5284: NADPH + OXYGEN-MOLECULE + 131-OXO-MAGNESIUM-PROTOPORPHYRIN-IX-13-M => NADP + DIVINYL-PROTOCHLOROPHYLLIDE-A
816. RXN-5461: NADPH + DTDP-DEOH-DEOXY-GLUCOSE => NADP + DTDP-RHAMNOSE
817. RXN-5462: GDP-MANNOSE + ALPHA-D-MANNOSYLCHITOBIO => GDP + CPD-5161
818. RXN-5463: GDP-MANNOSE + CPD-5161 => GDP + CPD-5162
819. RXN-5464: GDP-MANNOSE + CPD-5162 => GDP + CPD-5163
820. RXN-5465: GDP-MANNOSE + CPD-5163 => GDP + CPD-5164
821. RXN-5466: CPD-5164 + CPD-171 => CPD-5165 + DOLICHOLP
822. RXN-5467: CPD-5165 + CPD-171 => CPD-5166 + DOLICHOLP
823. RXN-5468: CPD-5166 + CPD-171 => CPD-5167 + DOLICHOLP
824. RXN-5469: CPD-5167 + CPD-171 => DOLICHOLP + CPD-5168
825. RXN-5470: CPD-5168 + CPD-166 => DOLICHOLP + CPD-5169
826. RXN-5471: CPD-5169 + CPD-166 => DOLICHOLP + CPD-5170
827. RXN-5472: CPD-166 + CPD-5170 => OLIGOSACCHARIDE-DIPHOSPHODOLICHOL + DOLICHOLP
828. RXN-5481: NADPH + CPD-663 <=> UDP-L-RHAMNOSE + NADP
829. RXN-5482: NADPH + UDP-GLUCOSE <=> NADP + UDP-L-RHAMNOSE
830. RXN-5641: SER => ETHANOL-AMINE + CARBON-DIOXIDE
831. RXN-5642: S-ADENOSYLMETHIONINE + CPD-406 <=> CPD-5441 + ADENOSYL-HOMO-CYS
832. RXN-5643: CPD-5441 + S-ADENOSYLMETHIONINE <=> PHOSPHORYL-CHOLINE + ADENOSYL-HOMO-CYS
833. RXN-5647: PHOSPHORYL-CHOLINE => Pi + CHOLINE
834. RXN-5682: NADP + CPD-659 => NADPH + TYR + CARBON-DIOXIDE
835. RXN-5761: ETHANOL-AMINE + S-ADENOSYLMETHIONINE <=> CPD-5601 + ADENOSYL-HOMO-CYS
836. RXN-5762: CPD-5601 + S-ADENOSYLMETHIONINE <=> CPD-5602 + ADENOSYL-HOMO-CYS
837. RXN-5763: CPD-5602 + S-ADENOSYLMETHIONINE <=> ADENOSYL-HOMO-CYS + CHOLINE
838. RXN-5841: NICOTINAMIDE_NUCLEOTIDE => NICOTINAMIDE_RIBOSE + Pi
839. RXN-5961: NADPH + OXYGEN-MOLECULE + CPD1F-118 => NADP + CPD-5661
840. RXN-5962: NADPH + OXYGEN-MOLECULE + CPD-5661 => NADP + CPD1F-119
841. RXN-5984: CPD-249 + DETHIOBIOTIN <=> CPD-5662
842. RXN-5985: CPD-5662 <=> BIOTIN
843. RXN-600: NADPH + CPD-474 => NADP + CPD-590
844. RXN-602: CPD-590 + 2-KETOGLUTARATE + OXYGEN-MOLECULE => CPD-591 + CARBON-DIOXIDE + SUC
845. RXN-6102: ATP + THF + GLT => CPD-5725 + ADP + Pi
846. RXN-6142: UDP-GLUCOSE + P-AMINO-BENZOATE => UDP + CPD-5804
847. RXN-6161: PYRUVATE => CARBON-DIOXIDE + ACETALD
848. RXN-6182: ALPHA-GLC-6-P <=> FRUCTOSE-6P
849. RXN-6201: CPD-5821 => CARBON-DIOXIDE + ALLANTOIN
850. RXN-6321: 5,10-methenyl-thf <=> 5-FORMYL-THF
851. RXN-6381: CPD-313 + OXYGEN-MOLECULE => CPD-6082 + HYDROGEN-PEROXIDE + AMMONIA
852. RXN-6382-(NAD): CPD-6082 + NAD <=> NADH + B-ALANINE
853. RXN-6382-(NADP): CPD-6082 + NADP <=> NADPH + B-ALANINE
854. RXN-6383: ACRYLYL-COA <=> 3-HYDROXY-PROPIONYL-COA
855. RXN-6384: 3-HYDROXY-PROPIONYL-COA <=> CO-A + 3-HYDROXY-PROPIONATE
856. RXN-6421: OXYGEN-MOLECULE + SPERMINE => CPD-6121 + CPD-313 + HYDROGEN-PEROXIDE
857. RXN-6423: 4-AMINO-BUTYRALDEHYDE <=> CPD-6124
858. RXN-6424: CPD-6121 => CPD-6123
859. RXN-6425: CPD-6123 <=> CPD-6122
860. RXN-6461: B-ALANINE + S-ADENOSYLMETHIONINE => CPD-6141 + ADENOSYL-HOMO-CYS
861. RXN-6462: CPD-6141 + S-ADENOSYLMETHIONINE => ADENOSYL-HOMO-CYS + CPD-6142
862. RXN-6464: S-ADENOSYLMETHIONINE + CPD-6142 => CPD-6181 + ADENOSYL-HOMO-CYS
863. RXN-6522: CPD1F-97 + 2-KETOGLUTARATE + OXYGEN-MOLECULE => SUC + CARBON-DIOXIDE + CPD-6202
864. RXN-6523: CPD1F-120 + 2-KETOGLUTARATE + OXYGEN-MOLECULE => SUC + CARBON-DIOXIDE + CPD-6201
865. RXN-6524: CPD-638 + 2-KETOGLUTARATE + OXYGEN-MOLECULE => SUC + CARBON-DIOXIDE + CPD-6203
866. RXN-6541: CPD1F-84 + 2-KETOGLUTARATE + OXYGEN-MOLECULE => SUC + CARBON-DIOXIDE + CPD-6221
867. RXN-6542: 2-KETOGLUTARATE + OXYGEN-MOLECULE + CPD-6221 => SUC + CARBON-DIOXIDE + CPD-6222
868. RXN-6543: CPD1F-84 + 2-KETOGLUTARATE + OXYGEN-MOLECULE => SUC + CARBON-DIOXIDE + CPD-6223
869. RXN-6544: CPD1F-95 + 2-KETOGLUTARATE + OXYGEN-MOLECULE => SUC + CARBON-DIOXIDE + CPD-6228
870. RXN-6545: NADPH + CPD1F-138 + OXYGEN-MOLECULE => NADP + CPD-6227
871. RXN-6546: CPD1F-86 + 2-KETOGLUTARATE + OXYGEN-MOLECULE => SUC + CARBON-DIOXIDE + CPD-6225
872. RXN-6547: 2-KETOGLUTARATE + OXYGEN-MOLECULE + CPD-6225 => SUC + CARBON-DIOXIDE + CPD-6226
873. RXN-6550: CPD1F-137 + 2-KETOGLUTARATE + OXYGEN-MOLECULE => SUC + CARBON-DIOXIDE + CPD-6224
874. RXN-662: CPD-1002 + NAD => CPD-1003 + NADH
875. RXN-6622: CYS-GLY => CYS + GLY
876. RXN-6685: CPD-6365 + 2-KETOGLUTARATE + OXYGEN-MOLECULE => SUC + CARBON-DIOXIDE + CPD-6367
877. RXN-6722: BENZOATE + S-ADENOSYLMETHIONINE => CPD-6441 + ADENOSYL-HOMO-CYS
878. RXN-6723: CPD-110 + S-ADENOSYLMETHIONINE => CPD-6442 + ADENOSYL-HOMO-CYS
879. RXN-6724: BENZYL-ALCOHOL + BENZOYLCOA => CO-A + CPD-6443
880. RXN-6762: BENZYL-ALCOHOL + ACETYL-COA => CO-A + CPD-6501
881. RXN-6841: GLYCEROL-3P + FAD => DIHYDROXY-ACETONE-PHOSPHATE + FADH2
882. RXN-6902: 4-AMINO-BUTYRATE + PYRUVATE => L-ALPHA-ALANINE + SUCC-S-ALD
883. RXN-6903-(NAD): NADH + SUCC-S-ALD <=> 4-HYDROXY-BUTYRATE + NAD
884. RXN-6903-(NADP): NADPH + SUCC-S-ALD <=> NADP + 4-HYDROXY-BUTYRATE
885. RXN-698: OXYGEN-MOLECULE + CPD-7424 => CPD1F-4 + CPD1F-92
886. RXN-699: CPD1F-92 <=> CPD-692
887. RXN-7002: CPD-296 + RIBOSE-1-ARSENATE => RIBOSE + LIPOIC-ACID + CPD-763
888. RXN-7021: UDP-GLUCOSE + CPD-6365 => UDP + CPD-6563
889. RXN-7022: UDP-GLUCOSE + CPD-6366 <=> UDP + CPD-6562
890. RXN-706: EPISTEROL <=> CPD-700
891. RXN-707: 2 NADPH + CPD-700 => 2 NADP + CPD-706
892. RXN-708: CPD-4141 <=> CPD-707
893. RXN-7082: CPD-6562 <=> GLC + CPD-6366
894. RXN-709: CPD-707 <=> CPD-708
895. RXN-710: CPD-708 <=> CPD-698
896. RXN-711: NADPH + CPD-698 <=> CPD-709 + NADP
897. RXN-712: CPD-709 <=> CPD-710
898. RXN-714: CPD-711 <=> CPD-713
899. RXN-715: NADPH + CPD-713 + OXYGEN-MOLECULE => NADP + CPD-714
900. RXN-7162: INOSITOL-1456-TETRAKISPHOSPHATE + ATP <=> ADP + CPD-1107
901. RXN-7163: ATP + CPD-1107 => MI-HEXAKISPHOSPHATE + ADP
902. RXN-717: CPD-716 <=> CPD-718
903. RXN-718: CPD-718 <=> CPD-719
904. RXN-7182: INOSITOL-1456-TETRAKISPHOSPHATE + ATP <=> ADP + CPD-534
905. RXN-7184: CPD-506 + ATP <=> ADP + CPD-1107
906. RXN-7185: ATP + CPD-505 => CPD-6661 + ADP
907. RXN-7186: CPD-6661 + ATP => ADP + MI-HEXAKISPHOSPHATE
908. RXN-720: NADPH + CPD-634 + OXYGEN-MOLECULE => NADP + CPD-697
909. RXN-7202: ATP + 1-L-MYO-INOSITOL-1-P => D-MYO-INOSITOL-34-BISPHOSPHATE + ADP
910. RXN-7203: D-MYO-INOSITOL-34-BISPHOSPHATE + ATP => ADP + CPD-6681
911. RXN-7204: ATP + CPD-6681 => CPD-178 + ADP
912. RXN-721: CYS + CPD-667 => L-CYSTATHIONINE + ACET
913. RXN-7241: MI-HEXAKISPHOSPHATE => CPD-6741 + Pi
914. RXN-7242: CPD-6741 => CPD-6742 + Pi
915. RXN-7243: CPD-534 => CPD-6742 + Pi
916. RXN-7244: CPD-6742 => Pi + CPD-6744
917. RXN-7245: CPD-6744 => Pi + CPD-6747
918. RXN-7246: CPD-6747 => Pi + CPD-6746
919. RXN-7247: CPD-6741 => CPD-6743 + Pi
920. RXN-7248: CPD-6743 => Pi + CPD-6745
921. RXN-7249: CPD-6743 => Pi + CPD-6744
922. RXN-7250: CPD-6745 => Pi + CPD-6747
923. RXN-7251: CPD-6747 => Pi + D-MYO-INOSITOL-1-MONOPHOSPHATE
924. RXN-7252: D-MYO-INOSITOL-1-MONOPHOSPHATE => Pi + MYO-INOSITOL
925. RXN-7253: CPD-6746 => Pi + MYO-INOSITOL
926. RXN-7301: MI-PENTAKISPHOSPHATE => Pi + CPD-6781
927. RXN-7302: CPD-6781 => CPD-6745 + Pi
928. RXN-7303: CPD-6781 => Pi + CPD-6782
929. RXN-7304: CPD-6782 => Pi + CPD-6783
930. RXN-7305: CPD-6783 => Pi + CPD-6746
931. RXN-7401: CPD-1825 + UTP => PPI + UDP-L-ARABINOSE
932. RXN-744: 3 OXYGEN-MOLECULE + CPD-730 => CPD-731 + 3 ACET
933. RXN-745: CPD-731 => CPD-734
934. RXN-7568: PHYTYL-PYROPHOSPHATE + DIHYDROXYNAPHTHOATE => CPD-6947 + PPI + CARBON-DIOXIDE
935. RXN-7569: CPD-6947 + S-ADENOSYLMETHIONINE => 2-METHYL-3-PHYTYL-14-NAPHTHOQUINONE + ADENOSYL-HOMO-CYS
936. RXN-7570: EPOXYSQUALENE <=> CPD-6948
937. RXN-7580: NADPH + OXYGEN-MOLECULE + ENT-KAUR-16-EN-19-AL => NADP + CPD1F-132
938. RXN-7589: 2-KETOGLUTARATE + CPD-6228 + OXYGEN-MOLECULE => SUC + CARBON-DIOXIDE + CPD-6202
939. RXN-7590: 2-KETOGLUTARATE + CPD-6202 + OXYGEN-MOLECULE => SUC + CARBON-DIOXIDE + CPD-6201
940. RXN-7591: 2-KETOGLUTARATE + CPD-6201 + OXYGEN-MOLECULE => SUC + CPD1F-137 + 2 CARBON-DIOXIDE
941. RXN-7607: IMP => INOSINE + Pi
942. RXN-7609: GMP => Pi + GUANOSINE
943. RXN-7610: OXYGEN-MOLECULE + URATE <=> HYDROGEN-PEROXIDE + CARBON-DIOXIDE + ALLANTOIN
944. RXN-7614: O-SUCCINYLBENZOATE + ATP + CO-A => CPD-6972 + PPI + AMP
945. RXN-7615: CPD-6972 => CO-A + DIHYDROXYNAPHTHOATE
946. RXN-7619: NADPH + CPD-6228 + OXYGEN-MOLECULE => CPD1F-137 + CARBON-DIOXIDE + NADP
947. RXN-7624: CPD1F-95 + NADPH + OXYGEN-MOLECULE => CPD1F-134 + CARBON-DIOXIDE + NADP
948. RXN-7647: CPD-6993 => CPD-6991
949. RXN-7650: NADPH + NARINGENIN-CMPD + OXYGEN-MOLECULE => NADP + CPD-431
950. RXN-7651: NADPH + CPD-431 + OXYGEN-MOLECULE => NADP + 5734-TETRAHYDROXYFLAVONE
951. RXN-7652: NADPH + NARINGENIN-CMPD + OXYGEN-MOLECULE => NADP + CPD-6994
952. RXN-7653: NADPH + OXYGEN-MOLECULE + CPD-6994 => NADP + 5734-TETRAHYDROXYFLAVONE
953. RXN-7658: NADPH + GERANYLGERANYL-PP <=> NADP + CPD-7002
954. RXN-7659: NADPH + CPD-7002 <=> NADP + CPD-7003
955. RXN-7660: NADPH + CPD-7003 <=> NADP + PHYTYL-PYROPHOSPHATE
956. RXN-7663: GERANYLGERANYL-PP + CHLOROPHYLLIDE-A <=> CPD-7005 + PPI
957. RXN-7664: NADPH + CPD-7005 <=> CPD-7004 + NADP
958. RXN-7665: NADPH + CPD-7004 <=> NADP + CPD-7006
959. RXN-7666: NADPH + CPD-7006 <=> NADP + CHLOROPHYLL-A
960. RXN-7673: GERANYLGERANYL-PP + CPD-7014 => CPD-7013 + PPI
961. RXN-7674: PHYTYL-PYROPHOSPHATE + CPD-7014 => CHLOROPHYLL-B + PPI
962. RXN-7676: NADPH + OXYGEN-MOLECULE + CHLOROPHYLLIDE-A => NADP + CPD-7015
963. RXN-7677: NADPH + OXYGEN-MOLECULE + CPD-7015 => NADP + CPD-7014
964. RXN-7678: CHLOROPHYLL-B + NADP => NADPH + OXYGEN-MOLECULE + CPD-7016
965. RXN-7679: NADP + CPD-7016 => NADPH + OXYGEN-MOLECULE + CHLOROPHYLL-A
966. RXN-7680: 2-KETOGLUTARATE + CPD-6971 + OXYGEN-MOLECULE => SUC + CPD-6974 + CARBON-DIOXIDE
967. RXN-7682: NAD + HYPOXANTHINE <=> NADH + XANTHINE
968. RXN-7683: CTP + PHYTOL => CPD-7025 + CDP
969. RXN-7686: NARINGENIN-CMPD + 2-KETOGLUTARATE + OXYGEN-MOLECULE => SUC + CARBON-DIOXIDE + CPD-431
970. RXN-7687: CPD-6994 + 2-KETOGLUTARATE + OXYGEN-MOLECULE => CARBON-DIOXIDE + SUC + 5734-TETRAHYDROXYFLAVONE
971. RXN-7703: NADPH => NADH + Pi
972. RXN-773: NADPH + OXYGEN-MOLECULE + CPD-710 => CPD-712 + NADP
973. RXN-7737: DELTA{1}-PIPERIDEINE-2-6-DICARBOXYLATE + GLT => 2-KETOGLUTARATE + LL-DIAMINOPIMELATE
974. RXN-7738: CHLOROPHYLL-A => PHYTOL + CHLOROPHYLLIDE-A
975. RXN-774: CPD-712 + OXYGEN-MOLECULE => CPD-715
976. RXN-7740: 2 OXYGEN-MOLECULE + CPD-7061 => CPD-7063
977. RXN-7741: CPD-7063 <=> CPD-7064
978. RXN-775: CPD-715 <=> CPD-717
979. RXN-776: CPD-717 => CPD-720
980. RXN-777: OXYGEN-MOLECULE + CPD-720 => CPD-723
981. RXN-7770: UDP-GLUCURONATE => CARBON-DIOXIDE + UDP-APIOSE
982. RXN-7771: GDP-MANNOSE <=> CPD-7078
983. RXN-7772: CPD-7078 <=> GDP-L-GALACTOSE
984. RXN-7774: 2-KETOGLUTARATE => CARBON-DIOXIDE + SUCC-S-ALD
985. RXN-7775: CPD-6994 + 2-KETOGLUTARATE + OXYGEN-MOLECULE <=> CARBON-DIOXIDE + CPD-474 + SUC
986. RXN-778: CPD-723 + OXYGEN-MOLECULE => CPD-724
987. RXN-779: CPD-724 <=> CPD-634
988. RXN-7800: CPD-7100 <=> 2K-4CH3-PENTANOATE + CARBON-DIOXIDE
989. RXN-7810: CPD-4211 + CPD-7109 => CPD-7105 + PPI
990. RXN-7811: CPD-4211 + 3-METHYL-1-246-TRIHYDROXYPHENYLBUTAN => PPI + CPD-7109
991. RXN-7812: CPD-4211 + CPD-7104 => PPI + 4-PRENYLPHLORISOBUTYROPHENONE